Organism: Homo sapiens

Regulation collected from pathway and interaction resources:
PRKCE (Protein kinase C epsilon type) inhibits [this gene product] [PhosphoSite, SIGNOR, iPTMnet; PMID 18516069, 23229553, 25437921]
ROCK1 (Rho-associated protein kinase 1) activates (majority of sources) or inhibits [this gene product] [PhosphoSite, SIGNOR, iPTMnet; PMID 21357689, 21838752]
PRKACA (cAMP-dependent protein kinase catalytic subunit alpha) activates [this gene product] [PhosphoSite, SIGNOR, iPTMnet; PMID 21357689]
RPS6KA3 (Ribosomal protein S6 kinase alpha-3) activates [this gene product] [PhosphoSite, SIGNOR, iPTMnet; PMID 21357689]
Signalling regulators without a cited paper, each inhibits [this gene product]: EDN1 [Wang]
AR (Androgen receptor) regulates transcription of [this gene product] [HTRIdb; PMID 20610535]
hsa-miR-34a* targets the mRNA of [this gene product] [miRTarBase; PMID 35301863]
Phosphorylation at Ser336 by ROCK1 [PhosphoSite, SIGNOR; PMID 21838752]
Phosphorylation at Thr383 by PRKCE [PhosphoSite, SIGNOR; PMID 23229553]
Phosphorylation at Ser393 by ROCK1 [PhosphoSite, SIGNOR; PMID 21838752]; PRKACA [PhosphoSite, SIGNOR; PMID 21357689]; RPS6KA3 [PhosphoSite, SIGNOR; PMID 21357689]
Binding partners, no direction known: COPB1 [HPRD, SPIKE; PMID 12437930, 16713569]; S100A10 [HPRD, Lit-BM-17; PMID 12198146]; YWHAB [DOMINO, HINT, HPRD, IntAct, Lit-BM-17, SPIKE; PMID 12437930, 12433946, 16155591, 23772394]; YWHAZ [HINT, HPRD; PMID 12433946, 16420525]

Intercellular roles and location: ion channel, peripheral, plasma membrane, receptor, transmembrane, transporter

Target: KCNK3
Identifier: O14649
Protein name: Potassium channel subfamily K member 3